Reaction: 2 NADH + (R)-linalool + 2 H(+) + 2 O2 = (6E)-8-oxolinalool + 2 NAD(+) + 3 H2O
Mass and charge balanced.
Compounds:
- NADH (MNXM10; chebi:57945), C21H27N7O14P2, charge -2, SMILES NC(=O)C1=CN([C@@H]2O[C@H](COP(=O)([O-])OP(=O)([O-])OC[C@H]3O[C@@H](N4C=NC5=C4N=CN=C5N)[C@H](O)[C@@H]3O)[C@@H](O)[C@H]2O)C=CC1
- (R)-linalool (MNXM1106989; chebi:28), C10H18O, charge 0, SMILES C=C[C@](C)(O)CCC=C(C)C
- H(+) (MNXM1; mnx:PROTON), H, charge 1, SMILES [H+]
- O2 (MNXM735438; chebi:15379), O2, charge 0, SMILES O=O
- (6E)-8-oxolinalool (MNXM3401; chebi:64259), C10H16O2, charge 0, SMILES C=CC(C)(O)CC/C=C(\C)C=O
- NAD(+) (MNXM8; chebi:57540), C21H26N7O14P2, charge -1, SMILES NC(=O)C1=CC=C[N+]([C@@H]2O[C@H](COP(=O)([O-])OP(=O)([O-])OC[C@H]3O[C@@H](N4C=NC5=C4N=CN=C5N)[C@H](O)[C@@H]3O)[C@@H](O)[C@H]2O)=C1
- H2O (WATER; mnx:WATER), H2O, charge 0, SMILES [H]O[H]

The same reaction in each source database:
- ModelSEED: 2 NADH + 2 O2 + 2 H+ + (-)-Linalool = 3 H2O + 2 NAD + (6E)-8-Oxolinalool

Names: linalool,NADH:oxygen oxidoreductase (8-hydroxylating); R09925
EC numbers: 1.14.13.151 (Transferred entry: 1.14.14.84)
Source identifiers: ModelSEED rxn16764
MetaNetX MNXR173872
